NAT6, N-acetyltransferase 6 (GCN5-related) (Homo sapiens)
=========================================================

Lipid-related gene in the LIPID MAPS Proteome Database (LMP001810). Gene ID 24142. UniProt Q6IAP1.

Synonyms: FUS-2; FUS2
Map Location: 3p21.3
Summary: This gene encodes a member of the N-acetyltransferase family. N-acetyltransferases modify proteins by transferring acetyl groups from acetyl CoA to the N-termini of protein substrates. The encoded protein is a cytoplasmic N-acetyltransferase with a substrate specificity for proteins with an N-terminal methionine. This gene is located in the tumor suppressor gene region on chromosome 3p21.3 and the encoded protein may play a role in cancer. Alternatively spliced transcript variants encoding multiple isoforms have been observed. This gene overlaps and is on the same strand as hyaluronoglucosaminidase 3, and some transcripts of each gene share a portion of the first exon. [provided by RefSeq, Jan 2011]
GO function: N-acetyltransferase activity (IEA)
Domains: Acyl-CoA N-acyltransferase; GNAT domain